PI3K/AKT/mTOR signaling network regulates cell survival, proliferation, migration, metabolism, and apoptosis, integrating the growth factor signaling pathway, nutrient status, and other oncogenic pathways
Targeting the Phosphatidylinositol 3-Kinase Signaling Pathway in Breast Cancer. Leonel F. Hernandez-Aya, et al. Oncologist. 2011 Apr;16(4):404-414. PMC3228119, F1

The PI3K/AKT/mTOR signaling network regulates cell survival, proliferation, migration, metabolism, and apoptosis, integrating the growth factor signaling pathway, nutrient status, and other oncogenic pathways. Aberrations at different levels of the network are implicated in breast cancer development and progression. Different therapies targeting the pathway are being developed and included in clinical trials. Arrows represent activation; bars represent inhibition. Abbreviations: 4EBP1, 4E-binding protein 1; AMPK, adenosine monophosphate-activated protein kinase; Bad, BCL2-associated agonist of cell death; FOXO, forkhead box O1; GPCR, G protein-coupled receptor; GSK3, glycogen synthase kinase 3; IRS1, insulin receptor substrate 1; mLST8, mTOR associated protein, LST8 homolog; mTOR, mammalian target of rapamycin; mTORC1, mTOR complex 1; mTORC2, mTOR complex 2; PI3K, phosphatidylinositol 3-kinase; PIP2, phosphatidylinositol (4,5) biphosphate; PIP3, phosphatidylinositol (3,4,5) triphosphate; PRAS40, proline-rich Akt substrate 40; PTEN, phosphatase and tensin homolog; Rheb, Ras homolog enriched in brain; S6K, ribosomal protein S6 kinase; TKR, tyrosine kinase receptors; TSC1, tuberous sclerosis complex 1; TSC2, tuberous sclerosis complex 2.

Possible Homo sapiens genes, matched automatically to the figure's text: PDK1, IRS1, MTOR, PTEN, TSC2, TSC1, RICTOR, RHEB, BAD, EIF4E, PDCD4, EEF2K
